Reaction catalysed:
- (19E)-geissoschizine + reduced [NADPH--hemoprotein reductase] + O2 = polyneuridine aldehyde + oxidized [NADPH--hemoprotein reductase] + 2 H2O + H(+)
Rhea reactions: (19E)-geissoschizine + reduced [NADPH--hemoprotein reductase] + O2 = polyneuridine aldehyde + oxidized [NADPH--hemoprotein reductase] + 2 H2O + H(+) (RHEA:58124)
Cofactors recorded on its proteins: heme (2)
Pathways recorded on its proteins:
- Alkaloid biosynthesis; ajmaline biosynthesis (2)

Swiss-Prot proteins (2 in 2 organisms):
- Gelsemium sempervirens (Carolina jasmine) (Bignonia sempervirens): SBE (P0DO14)
- Rauvolfia serpentina (Serpentine wood) (Ophioxylon serpentinum): SBE1 (P0DO13)

This is EC 1.14.19.81, polyneuridine aldehyde synthase.
Other names: CYP71AY4; CYP71AY5; sarpagan bridge enzyme
Class: Oxidoreductases (EC 1.-.-.-) > Acting on paired donors, with incorporation or reduction of molecular oxygen. The oxygen incorporated need not be derived from O2 (EC 1.14.-.-) > With oxidation of a pair of donors resulting in the reduction of molecular oxygen to two molecules of water (EC 1.14.19.-)
Comments:
- A heme-thiolate protein (P450).
- The enzyme, characterized from the plants Rauwolfia serpentina (Indian snakeroot) and Gelsemium sempervirens (yellow jessamine), is involved in the biosynthesis of monoterpenoid indole alkaloids of the sarpagan, ajmalan and alstophyllan classes.
